Curated chemical-gene interactions, Comparative Toxicogenomics Database
Organism: Rattus norvegicus

Interactions in context:
- the compound binds to and results in increased activity of CHRM1 protein (PMID 21682298)

Compound: 1-((4-cyano-4-pyridin-2-ylpiperidin-1-yl)methyl)-4-oxo-4H-quinolizine-3-carboxylic acid (MeSH C561237)
